Kinetic measurements of one enzymatic reaction
Mycobacterium tuberculosis: methyl-branched lipid omega-hydroxylase (EC 1.14.15.14), cyp124 (P9WPP3). Source: Biochemical and structural characterization of CYP124: a methyl-branched lipid omega-hydroxylase from Mycobacterium tuberculosis (PMID 19933331).
  - forward direction

Reaction: H+ + NADPH + O2 + Geranylgeraniol <-> H2O + NADP+ + 16-Hydroxygeranylgeraniol (SABIO-RK)